KCS19, 3-ketoacyl-CoA synthase 19 (Arabidopsis thaliana)
========================================================

Lipid-related gene in the LIPID MAPS Proteome Database (LMP009701). Gene ID 830332. UniProt Q9LZ72.

Synonyms: 3-ketoacyl-CoA synthase 19; KCS19; T32M21.130; T32M21_130
Alternate names: 3-ketoacyl-CoA synthase 19
EC Number: 2.3.1.199
Catalytic Activity: A very-long-chain acyl-CoA + malonyl-CoA = CoA + a very-long-chain 3-oxoacyl-CoA + CO(2).
Induction: Repressed by herbicides such as flufenacet and benfuresate. {ECO:0000269 PubMed:12916765}.
Pathway: Lipid metabolism; fatty acid biosynthesis.
Similarity: Belongs to the chalcone/stilbene synthases family. {ECO:0000305}.
Similarity: Contains 1 FAE (fatty acid elongase) domain. {ECO:0000305}.
Subcellular Location: Membrane {ECO:0000305}; Single-pass membrane protein {ECO:0000305}.
BioCyc pathways: very long chain fatty acid biosynthesis I
GO function: transferase activity, transferring acyl groups other than amino-acyl groups (IEA)
GO process: fatty acid biosynthetic process (IEA); response to cold (IEP); response to light stimulus (IEP)
GO component: integral component of membrane (IEA)
Domains: 3-Oxoacyl-[acyl-carrier-protein (ACP)] synthase III C-terminal; FAE1/Type III polyketide synthase-like protein; Thiolase-like; Thiolase-like, subgroup; Very-long-chain 3-ketoacyl-CoA synthase